# TauR regulon

Organism: Roseovarius sp. 217
Source: RegPrecise 3
Regulator type: Transcription factor
Size: 8 genes in 2 operons
Method: comparative genomics reconstruction; positions are relative to the first gene's start codon

Regulated operons:
Operon xsc-ackA-bisC-ROS217_11921-hybA-dmsC
  Site: CTGGTATTAT-(13)-CTGGCCCTAG at -114 (score 9.1)
  xsc (ROS217_11936): Sulfoacetaldehyde acetyltransferase (EC 2.3.3.15)
  ackA (ROS217_11931): Acetate kinase (EC 2.7.2.1)
  bisC (ROS217_11926): molybdopterin oxidoreductase Fe4S4 protein
  ROS217_11921: hypothetical protein
  hybA (ROS217_11916): 4Fe-4S ferredoxin, iron-sulfur binding
  dmsC (ROS217_11911): DMSO reductase anchor subunit (DmsC)
Operon ROS217_11286-ROS217_11291
  Site: CTGGACCTAT-(13)-CTGGCCCTAA at -134 (score 9.6)
  ROS217_11286: Taurine--pyruvate aminotransferase (EC 2.6.1.77)
  ROS217_11291: Taurine--pyruvate aminotransferase (EC 2.6.1.77)

Biological process: Taurine utilization
Effector: Taurine
Regulator family: GntR/MocR
Regulator locus tag: ROS217_11941
Regulog: TauR - Rhodobacterales
